# Pravastatin sodium (JP18/USP)
KEGG drug D00893
Also called: CS-514; Pravachol (TN)

Properties:
Formula: C23H35O7. Na
Exact mass: 446.2280
Mol weight: 446.51

Efficacy:
Antihyperlipidemic, HMG-CoA reductase inhibitor

Diseases:
Hyperlipidemia

Targets:
HMGCR

Pathways of the targets:
Terpenoid backbone biosynthesis (hsa00900)
Bile secretion (hsa04976)

Metabolism:
Transporter: ABCC2, SLCO1B1, SLCO2B1

Class:
Hypolipidemic agent
DG01946  Hypolipidemic agent
DG01660  HMG-CoA reductase inhibitor
Transporter substrate
DG02861  ABCC2 substrate
DG02856  SLCO1B1 substrate
DG02933  SLCO2B1 substrate

Products:
PRAVASTATIN SODIUM (A-S Medication Solutions), PRAVASTATIN SODIUM (A-S Medication Solutions), PRAVASTATIN SODIUM (A-S Medication Solutions), PRAVASTATIN SODIUM (A-S Medication Solutions), PRAVASTATIN SODIUM (A-S Medication Solutions), PRAVASTATIN SODIUM (A-S Medication Solutions), PRAVASTATIN SODIUM (A-S Medication Solutions), PRAVASTATIN SODIUM (A-S Medication Solutions), PRAVASTATIN SODIUM (A-S Medication Solutions), PRAVASTATIN SODIUM (A-S Medication Solutions), PRAVASTATIN SODIUM (A-S Medication Solutions), PRAVASTATIN SODIUM (A-S Medication Solutions), PRAVASTATIN SODIUM (A-S Medication Solutions), PRAVASTATIN SODIUM (A-S Medication Solutions), PRAVASTATIN SODIUM (A-S Medication Solutions), PRAVASTATIN SODIUM (A-S Medication Solutions), PRAVASTATIN SODIUM (A-S Medication Solutions), PRAVASTATIN SODIUM (A-S Medication Solutions), PRAVASTATIN SODIUM (A-S Medication Solutions), PRAVASTATIN SODIUM (A-S Medication Solutions), PRAVASTATIN SODIUM (Accord Healthcare), PRAVASTATIN SODIUM (American Health Packaging), PRAVASTATIN SODIUM (American Health Packaging), PRAVASTATIN SODIUM (Aphena Pharma Solutions - Tennessee), PRAVASTATIN SODIUM (Aphena Pharma Solutions - Tennessee), PRAVASTATIN SODIUM (Aphena Pharma Solutions - Tennessee), PRAVASTATIN SODIUM (Aphena Pharma Solutions - Tennessee), PRAVASTATIN SODIUM (Aphena Pharma Solutions - Tennessee), PRAVASTATIN SODIUM (Apotex Corp.), PRAVASTATIN SODIUM (Aurobindo Pharma Limited), PRAVASTATIN SODIUM (Aurobindo Pharma Limited), PRAVASTATIN SODIUM (Aurobindo Pharma Limited), PRAVASTATIN SODIUM (AvPAK), PRAVASTATIN SODIUM (Biocon Pharma), PRAVASTATIN SODIUM (Bryant Ranch Prepack), PRAVASTATIN SODIUM (Bryant Ranch Prepack), PRAVASTATIN SODIUM (Bryant Ranch Prepack), PRAVASTATIN SODIUM (Bryant Ranch Prepack), PRAVASTATIN SODIUM (Bryant Ranch Prepack), PRAVASTATIN SODIUM (Bryant Ranch Prepack), PRAVASTATIN SODIUM (Bryant Ranch Prepack), PRAVASTATIN SODIUM (Bryant Ranch Prepack), PRAVASTATIN SODIUM (Bryant Ranch Prepack), PRAVASTATIN SODIUM (Bryant Ranch Prepack), PRAVASTATIN SODIUM (Bryant Ranch Prepack), PRAVASTATIN SODIUM (Bryant Ranch Prepack), PRAVASTATIN SODIUM (Bryant Ranch Prepack), PRAVASTATIN SODIUM (Bryant Ranch Prepack), PRAVASTATIN SODIUM (Bryant Ranch Prepack), PRAVASTATIN SODIUM (Bryant Ranch Prepack), PRAVASTATIN SODIUM (Bryant Ranch Prepack), PRAVASTATIN SODIUM (Bryant Ranch Prepack), PRAVASTATIN SODIUM (Bryant Ranch Prepack), PRAVASTATIN SODIUM (Bryant Ranch Prepack), PRAVASTATIN SODIUM (Bryant Ranch Prepack), PRAVASTATIN SODIUM (Bryant Ranch Prepack), PRAVASTATIN SODIUM (Bryant Ranch Prepack), PRAVASTATIN SODIUM (Bryant Ranch Prepack), PRAVASTATIN SODIUM (Bryant Ranch Prepack), PRAVASTATIN SODIUM (Bryant Ranch Prepack), PRAVASTATIN SODIUM (Bryant Ranch Prepack), PRAVASTATIN SODIUM (Bryant Ranch Prepack), PRAVASTATIN SODIUM (Bryant Ranch Prepack), PRAVASTATIN SODIUM (Bryant Ranch Prepack), PRAVASTATIN SODIUM (Bryant Ranch Prepack), PRAVASTATIN SODIUM (Bryant Ranch Prepack), PRAVASTATIN SODIUM (CIPLA USA), PRAVASTATIN SODIUM (Cardinal Health 107), PRAVASTATIN SODIUM (Cardinal Health 107), PRAVASTATIN SODIUM (Cardinal Health 107), PRAVASTATIN SODIUM (Chartwell RX), PRAVASTATIN SODIUM (Coupler LLC), PRAVASTATIN SODIUM (Coupler LLC), PRAVASTATIN SODIUM (Coupler LLC), PRAVASTATIN SODIUM (DIRECT RX), PRAVASTATIN SODIUM (Direct_Rx), PRAVASTATIN SODIUM (Dr.Reddy's Laboratories Limited), PRAVASTATIN SODIUM (Glenmark Pharmaceuticals), PRAVASTATIN SODIUM (Golden State Medical Supply), PRAVASTATIN SODIUM (Lake Erie Medical DBA Quality Care Products LLC), PRAVASTATIN SODIUM (Lupin Pharmaceuticals), PRAVASTATIN SODIUM (Major Pharmaceuticals), PRAVASTATIN SODIUM (Mylan Institutional), PRAVASTATIN SODIUM (NCS HealthCare of KY), PRAVASTATIN SODIUM (NorthStar RxLLC), PRAVASTATIN SODIUM (Northwind Health Company), PRAVASTATIN SODIUM (Northwind Health Company), PRAVASTATIN SODIUM (Northwind Health Company), PRAVASTATIN SODIUM (Northwind Health Company), PRAVASTATIN SODIUM (Northwind Health Company), PRAVASTATIN SODIUM (Northwind Health Company), PRAVASTATIN SODIUM (Northwind Health Company), PRAVASTATIN SODIUM (Northwind Health Company), PRAVASTATIN SODIUM (NuCare Pharmaceuticals), PRAVASTATIN SODIUM (NuCare Pharmaceuticals), PRAVASTATIN SODIUM (NuCare Pharmaceuticals), PRAVASTATIN SODIUM (NuCare Pharmaceuticals), PRAVASTATIN SODIUM (NuCare Pharmaceuticals), PRAVASTATIN SODIUM (NuCare Pharmaceuticals), PRAVASTATIN SODIUM (PD-Rx Pharmaceuticals), PRAVASTATIN SODIUM (PD-Rx Pharmaceuticals), PRAVASTATIN SODIUM (PD-Rx Pharmaceuticals), PRAVASTATIN SODIUM (PD-Rx Pharmaceuticals), PRAVASTATIN SODIUM (Preferred Pharmaceuticals Inc..), PRAVASTATIN SODIUM (Preferred Pharmaceuticals), PRAVASTATIN SODIUM (Preferred Pharmaceuticals), PRAVASTATIN SODIUM (Preferred Pharmaceuticals), PRAVASTATIN SODIUM (Preferred Pharmaceuticals), PRAVASTATIN SODIUM (Preferred Pharmaceuticals), PRAVASTATIN SODIUM (Preferred Pharmaceuticals), PRAVASTATIN SODIUM (Proficient Rx LP), PRAVASTATIN SODIUM (Proficient Rx LP), PRAVASTATIN SODIUM (Proficient Rx LP), PRAVASTATIN SODIUM (Proficient Rx LP), PRAVASTATIN SODIUM (Quality Care Products), PRAVASTATIN SODIUM (Quallent), PRAVASTATIN SODIUM (REMEDYREPACK), PRAVASTATIN SODIUM (REMEDYREPACK), PRAVASTATIN SODIUM (REMEDYREPACK), PRAVASTATIN SODIUM (REMEDYREPACK), PRAVASTATIN SODIUM (REMEDYREPACK), PRAVASTATIN SODIUM (REMEDYREPACK), PRAVASTATIN SODIUM (REMEDYREPACK), PRAVASTATIN SODIUM (Safecor Health LLC), PRAVASTATIN SODIUM (Teva Pharmaceuticals USA), PRAVASTATIN SODIUM (Teva Pharmaceuticals)

Classification:
Anatomical Therapeutic Chemical (ATC) classification > C CARDIOVASCULAR SYSTEM > C10 LIPID MODIFYING AGENTS > C10A LIPID MODIFYING AGENTS, PLAIN > C10AA HMG CoA reductase inhibitors > C10AA03 Pravastatin
USP drug classification > Cardiovascular Agents > Dyslipidemics, HMG CoA Reductase Inhibitors > Pravastatin
Therapeutic category of drugs in Japan > 2  Agents affecting individual organs > 21  Cardiovascular agents > 218  Hyperlipidemia agents > 2189  Others
Drug groups > Hypolipidemic agent > DG01946  Hypolipidemic agent > DG01660  HMG-CoA reductase inhibitor > DG00353  Pravastatin
Drug groups > Transporter substrate > DG02861  ABCC2 substrate > DG00353  Pravastatin
Drug groups > Transporter substrate > DG02856  SLCO1B1 substrate > DG00353  Pravastatin
Drug groups > Transporter substrate > DG02933  SLCO2B1 substrate > DG00353  Pravastatin
Drug classes > Cardiovascular agent > DG01946  Hypolipidemic agent
Target-based classification of drugs > Enzymes > Oxidoreductases (EC1) > Dehydrogenases > HMGCR
Drugs listed in the Japanese Pharmacopoeia > Chemicals
Drug metabolizing enzymes and transporters [br08309.html] > Drug transporters

Comment:
Therapeutic category: 2189
ATC code: C10AA03
Chemical structure group: DG00353
Product (DG00353): D00893<JP/US>

Cross-references:
CAS: 81131-70-6
PubChem: 7847957
ChEBI: 8361
LigandBox: D00893
NIKKAJI: J227.579A
